# CARD9 (caspase recruitment domain family member 9)

Organism: Homo sapiens
Source: PhosphoSitePlus regulatory sites

Modified sites with a known effect (4):
- K125 ubiquitylation: LLMTEVMkLQKKVQD | function: activity, induced | process: transcription, induced; signaling pathway regulation | note: regulates anti-fungal innate immune signaling via C-type lectin receptor | PMID 26488816
- T231 phosphorylation: CKVERKHtLKLRHAM | function: molecular association, regulation; phosphorylation | process: signaling pathway regulation | protein binding: Bcl-10 (induced) | note: induces TAK1 phosphorylation and Dectin1 signaling | PMID 22265677
- T531 phosphorylation: NTTGSDNtDTEGS__ | function: activity, inhibited | note: impairs ability of CARD9 to activate NF-kB | PMID 17936701
- T533 phosphorylation: TGSDNTDtEGS____ | function: activity, inhibited | note: impairs ability of CARD9 to activate NF-kB | PMID 17936701

Protein type: Adaptor/scaffold
UniProt: Q9H257
